Sphinganine + FAD <=> FADH2 + Sphingosine
KEGG reaction R02979

## Equation
Sphinganine + FAD <=> FADH2 + Sphingosine

## Compounds
- FAD (C00016, C27H33N9O15P2)
- Sphingosine (C00319, C18H37NO2)
- Sphinganine (C00836, C18H39NO2)
- FADH2 (C01352, C27H35N9O15P2)

## Substrate-product pairs
- FAD / FADH2 (RC00126)
- Sphingosine / Sphinganine (RC00824)

## Enzymes
- (EC 1.3.99.-)
